N-(octadecanoyl)ethanolamine (Homo sapiens): relations recorded in HumanCyc
These relations were computed from reaction records, so a cited paper may support only one of the underlying steps.

N-(octadecanoyl)ethanolamine is used to produce ethanolaminium(1+); octadecanoate.